# ferric hydroxamate/heme transport system substrate-binding protein
KEGG ortholog K25308
Symbol: fhuD, ftsB, siuD

Functional classification:
KEGG Orthology (KO) > Brite Hierarchies > Protein families: signaling and cellular processes > Transporters
Transporters > ABC transporters, prokaryotic type > Metallic cation, iron-siderophore and vitamin B12 transporters > Ferric hydroxamate/heme transporter

Genes in model organisms:
Bacillus subtilis subsp. subtilis 168: fhuD, yxeB

Cross-references:
COG: COG0614
TC: 3.A.1.14.7 3.A.1.14.14

References:
Vines ED et al. Demonstration of the functional role of conserved Glu-Arg residues in the Staphylococcus aureus ferrichrome transporter. Biometals 27:143-53 (2014) doi:10.1007/s10534-013-9695-2
Hanks TS et al. ABC transporter FtsABCD of Streptococcus pyogenes mediates uptake of ferric ferrichrome. BMC Microbiol 5:62 (2005) doi:10.1186/1471-2180-5-62
Wang J et al. A novel iron transporter in Streptococcus iniae. J Fish Dis 36:1007-15 (2013) doi:10.1111/j.1365-2761.2012.01439.x
